Curated chemical-gene interactions, Comparative Toxicogenomics Database
Organism: Homo sapiens

Interactions in context:
- 2,6-di-tert-butyl-4-(3-hydroxy-2,2-dimethylpropyl)phenol promotes the reaction [the compound binds to and results in increased activity of [GABBR1 protein binds to GABBR2 protein]] (PMID 15627515)
- the compound binds to and results in increased activity of [GABBR1 protein binds to GABBR2 protein] (PMID 15627515)
- Calcium promotes the reaction [the compound binds to and results in increased activity of [GABBR1 protein binds to GABBR2 protein]] (PMID 15627515)

Compound: 3-aminopropylphosphinic acid (MeSH C061388)
